er associated degradation (erad) pathway
Signed pathway graph from BioCarta. Organism: Homo sapiens.

alpha-MAN1 activates or gives rise to (+) Glc1Man8; Man8-7; Man8
EDEM1 activates or gives rise to (+) Man8; Glc1Man8
GANAB activates or gives rise to (+) Man9; Glc1Man9
Glc1Man8/ubiquitin promotes (+) protein ubiquitination (process); degradation (process)
Man8/ubiquitin promotes (+) protein ubiquitination (process); degradation (process)
misfolded or incompletely synthesized protein catabolic process activates or gives rise to (+) Glc1Man8; Man8
CANX promotes (+) protein folding (process)
protein folding activates or gives rise to (+) Man9
FBX2/SKP1/Roc1/CUL1/SAE1/Ubc9 promotes (+) protein ubiquitination (process)
GCS1 activates or gives rise to (+) Glc1Man9
Glc3Man9 activates or gives rise to (+) Glc3Man9; Glc1Man9
SEC61A1 activates or gives rise to (+) Glc1Man8
UGCGL1 activates or gives rise to (+) Glc1Man9
alpha-MANII activates or gives rise to (+) Man8-7
Man9 activates or gives rise to (+) Man8-7; Man8; Glc1Man9
Glc1Man9 activates or gives rise to (+) Glc1Man8; Man9
Glc1Man8 promotes (+) protein ubiquitination (process)
Man8 promotes (+) protein ubiquitination (process)
Man8-7 activates or gives rise to (+) Man8-7

Genes (9): CANX, CUL1, EDEM1, GANAB, MOGS, SAE1, SEC61A1, SKP1, UGGT1